azosemide
Homo sapiens, Comparative Toxicogenomics Database, MeSH C018222

Azosemide results in decreased activity of protein:
- SLC12A2 (PMID 29959396)

Interactions in context:
- azosemide inhibits the reaction [SLC12A2 protein results in increased uptake of Rubidium] (PMID 29959396)
